Pathway figure: Notch pathway in Drosophila
Paper: Spatio-Temporal Regulation of Notch Activation in Asymmetrically Dividing Sensory Organ Precursor Cells in Drosophila melanogaster Epithelium. Mathieu Pinot, et al. Cells. 2024 Jul;13(13). PMC11240559, F1
Automatic matches of the figure's words to Homo sapiens gene names (unchecked): PSMB6, YY1, DLL1, ADAM17, TLE4, NOTCH1, NOTCH2, NOTCH3, NOTCH4, RBPJ

Caption: Overview of the Notch pathway in Drosophila. The Notch pathway is a paracrine communication pathway involving Delta (red), the transmembrane ligand expressed and localized at the plasma membrane of the so-called signal-emitting cell, depicted in red. Delta interacts in trans with the Notch receptor (blue), localized at the plasma membrane of the signal-receiving cell, depicted in blue. Following ligand binding, Notch undergoes two successive proteolytic cleavages. The first cleavage at S2 is ligand-induced and generates an activated membrane form of Notch, which is then processed at S3 by the γ-secretase complex. This leads to the release of NICD, its translocation into the nucleus, and association with the transcriptional co-activator Mastermind and the DNA-binding transcription factor Suppressor of Hairless (Su(H)), resulting in transcriptional activation
